Reaction: PMF [side 1] + 4-hydroxybenzoate [side 1] = PMF [side 2] + 4-hydroxybenzoate [side 2]
Mass and charge balanced. Transport between compartments.

The same reaction in each source database:
- BiGG: 4-Hydroxybenzoate [cytosol] + H+ [cytosol] = H+ [periplasm] + 4-Hydroxybenzoate [periplasm]
- ModelSEED: H+ [outside] + 4-Hydroxybenzoate [outside] = H+ [inside] + 4-Hydroxybenzoate [inside]
- VMH: h [extracellular] + 4-hydroxybenzoate [extracellular] => h [cytosol] + 4-hydroxybenzoate [cytosol]
- VMH: h [periplasm] + 4-hydroxybenzoate [periplasm] => h [cytosol] + 4-hydroxybenzoate [cytosol]

Names: UHBZ1t LPAREN pp RPAREN; 4-Hydroxybenzoate transport via proton symport; 4-hydroxy benzoate reversible transport via proton symport; 4HBZt; 4-hydroxy benzoate reversible transport via proton symport (periplasm); UHBZ1t(pp)

Source identifiers: BiGG UHBZ1t_pp, ModelSEED rxn12549, ModelSEED rxn12680, VMH 4HBZt2, VMH 4HBZt2pp
MetaNetX MNXR105109
